MNXR194069: reaction in the MetaNetX namespace

Reaction: 2 oxidized [2Fe-2S]-[ferredoxin] (MNXM1089881) + ent-kaur-16-en-19-al (MNXM1364076) + 2 H2O (WATER) = 2 reduced [2Fe-2S]-[ferredoxin] (MNXM1089882) + ent-kaur-16-en-19-ol (MNXM1364078) + O2 (MNXM735438)
Not balanced or not checked.
Compounds:
- oxidized [2Fe-2S]-[ferredoxin] (MNXM1089881; rheaG:10000)
- ent-kaur-16-en-19-al (MNXM1364076; chebi:15418), C20H30O, charge 0, SMILES C=C1C[C@@]23CC[C@H]4[C@@](C)(CCC[C@@]4(C)C=O)[C@@H]2CC[C@@H]1C3
- H2O (WATER; mnx:WATER), H2O, charge 0, SMILES [H]O[H]
- reduced [2Fe-2S]-[ferredoxin] (MNXM1089882; rheaG:10001)
- ent-kaur-16-en-19-ol (MNXM1364078; chebi:15416), C20H32O, charge 0, SMILES C=C1C[C@@]23CC[C@@H]4[C@](C)(CO)CCC[C@@]4(C)[C@@H]2CC[C@@H]1C3
- O2 (MNXM735438; chebi:15379), O2, charge 0, SMILES O=O

The same reaction in each source database:
- Rhea 61540: ent-kaur-16-en-19-ol + 2 reduced [2Fe-2S]-[ferredoxin] + O2 + 2 H(+) = ent-kaur-16-en-19-al + 2 oxidized [2Fe-2S]-[ferredoxin] + 2 H2O
